FKBP5: innate immunity interactions
Curated in InnateDB. Organism: Homo sapiens.

Complex of 7 interactors (physical association). anti tag coimmunoprecipitation, epithelial cell, embryonic kidney cell line, PMID 21903422
Complex of 9 interactors (physical association). anti tag coimmunoprecipitation, epithelial cell, embryonic kidney cell line, PMID 21903422
EGR1 interacts with FKBP5 (physical association; FKBP5 dna). chromatin immunoprecipitation array, monocyte, peripheral blood, PMID 19374776
NR3C1 interacts with FKBP5 (physical association; FKBP5 dna). chromatin immunoprecipitation assay, macrophage, peripheral blood, PMID 26663721